Text mining of the figure suggests these Homo sapiens genes: CGAS, IL6, IL10, TBK1, LAG3, CTLA4, IFNG, CXCL10, CCL5, IL2, IRF3, STAT1, IFNB1
Text mining of the figure suggests these Mus musculus genes: Cgas, Il6, Il10, Tbk1, Lag3, Ctla4, Ifng, Cxcl10, Ccl5, Il2, Irf3, Stat1, Ifnb1

Caption: The attributes of radioresistance associated with C5aR1 and the cGAS/STING pathway in colorectal cancer(A) The immunosuppressive tumor microenvironment (TME) persists following radiotherapy in CRC. C5a/C5aR1 expression has been observed to increase after radiation, leading to the recruitment of immunosuppressive components such as regulatory T cells, myeloid-derived suppressor cells, and tumor-associated macrophages. Concurrently, radiation-therapy-driven activation of cGAS/STING elicits a surge of pro-inflammatory cytokines and chemokines (IL-2, CXCL10, CCL5, IFN-γ/β, and TNF-α) and reinforces granzyme-B-mediated cytotoxicity, thereby opposing the tolerogenic conditions imposed by strong C5a/C5aR1 signaling. The latter enhances IL-10, TGF-β, and IL-6 while suppressing granzyme B, IFN-γ, perforin-1, and inflammatory mediators such as IL-18, IL-12, IL-2, and CXCL9.(B) The contrasting functions of C5aR1 and cGAS/STING highlight their potential interaction in modulating resistance to radiotherapy in CRC. In CRC, C5a/C5aR1 signaling in immune cells promotes an immunosuppressive tumor microenvironment by recruiting myeloid-derived suppressor cells, impairing CD8+ T cell activity, and supporting protumor, M2-like tumor-associated macrophages, and increased immune checkpoint expression (including PD-1/PD-L1). High C5aR1 expression on CRC tumor cells and macrophages is linked to poor prognosis and resistance to immunotherapy, and its inhibition can repolarize macrophages toward an M1 phenotype and enhance treatment responses, partly via PI3K/AKT- and NF-κB-related pathways, which are also associated with cGAS/STING pathway activation. In particular, cGAMP, a co-activator of STING, has been shown to overcome chemoresistance in CRC by inhibiting the PI3K/AKT/mTOR pathway, an axis also implicated in radioresistance due to its role in promoting DNA repair. cGAS/STING activation has also been linked to adaptive upregulation of PD-1, highlighting the complex and context-dependent interplay between innate immune activation and immune regulation. CRC, colorectal cancer cell; Treg, regulatory T cell; MDSC, myeloid-derived suppressor cell; TNF, tumor necrosis factor; IFN, interferon; CXCL, C-X-C motif chemokine ligand; CCL, C-C motif chemokine ligand; IL, interleukin; C5a; complement component 5a; C5aR1, complement component 5a receptor 1; cGAS, cyclic GMP-AMP synthase; STING, stimulator of interferon genes; TBK1, TANK-binding kinase 1; NF-κB, Nuclear factor κB; IRF3, interferon regulatory factor 3; PD-1, programmed cell death protein 1; PD-L1, programmed death-ligand 1; cGAMP, cyclic GMP-AMP; IκB, inhibitor of kappa B; PI3K, phosphoinositide 3-kinase; JAK, Janus kinase; STAT1, signal transducer and activator of transcription 1; MHC-1, major histocompatibility complex class I; DNA-PKCs, DNA-dependent protein kinase complexs; IFNB1, interferon beta 1; LAG3, lymphocyte-activation gene 3; TIM3, T cell immunoglobulin and mucin domain-containing protein 3; CTLA4, cytotoxic T-lymphocyte antigen 4. Some graphical elements were created using BioRender (Pham, Q. (2026) https://BioRender.com/tf61v6z)
Paper: C5aR1 and cGAS/STING and their possible involvement in radiosensitivity of colorectal cancer. Quoc Thao Trang Pham, et al. iScience. 2026 Mar 20;29(3). PMC12969006, F1
Pathway figure: Attributes of radioresistance associated with C5aR1 and the cGAS/STING pathway in colorectal cancer(A) The immunosuppressive tumor microenvironment (TME) persists following radiotherapy in CRC
